ABCC11 (Homo sapiens): relations recorded in Comparative Toxicogenomics Database
Gene-to-gene relations here were derived automatically, often by joining two papers through a shared chemical. They need not mean that one gene acts on the other.

ABCC11 catalyses a step that follows the step catalysed by TNFSF10 [PMID 11750847, 17237272].
ABCC11 changes the state of ALB [PMID 20718756, 27605418]; AR [PMID 20718756, 25752796]; AVP [PMID 3176582, 20718756]; CASP3 [PMID 18483502, 20718756, 23836430]; CASP7 [PMID 18483502, 20718756, 24967384]; CCL2 [PMID 20718756, 27605418]; CHEK1 [PMID 20718756, 22484375]; CREB1 [PMID 20718756, 25575725]; CXCL8 [PMID 19100307, 20718756, 27605418]; DHFR [PMID 20718756, 34953855]; E2F1 [PMID 20718756, 22484375]; IFNG [PMID 16321374, 20718756]; IL13 [PMID 20718756, 27605418]; IL1B [PMID 20718756, 24444433, 27605418]; IL2 [PMID 16321374, 20718756]; IL6 [PMID 16321374, 19727391, 20718756, 24444433, 27605418]; KAT2B [PMID 20718756, 22484375]; PARP1 [PMID 17286800, 20718756, 24967384, 30502384]; PGR [PMID 20718756, 25752796]; RB1 [PMID 20718756, 22484375]; SOD2 [PMID 20718756, 25575725]; TNF [PMID 16321374, 19727391, 20718756]; TNFRSF11B [PMID 15593184, 20718756].
ABCC11 controls production of methotrexate [PMID 20718756].
ABCC11 is affected by 17beta-estradiol [PMID 18310281]; CGP 52608 [PMID 28238834]; Docetaxel [PMID 19944135]; N-Nitrosopyrrolidine [PMID 32234424]; O-methyleugenol [PMID 32234424]; aflatoxin B1 [PMID 22100608, 27153756, 30157460]; amiodarone [PMID 19774075]; benzo[a]pyrene [PMID 27901495, 32234424]; bisphenol A [PMID 31601247]; cadmium atom [PMID 24376830]; fulvestrant [PMID 18310281, 31601247]; genistein [PMID 20884965]; rifampicin [PMID 27199754]; tamoxifen [PMID 18310281]; urethane [PMID 28818685]; valproic acid [PMID 25979313, 29154799]; zidovudine [PMID 24292225].
ABCC11 is in a complex with RORA.